MNXR120265: reaction in the MetaNetX namespace

Reaction: an R-Hmp-MeVal-Phe-MePhe-Pro-alle-MeVal-Leu-MeVal-[acp] (MNXM148189) = aureobasidin A (MNXM735984) + a soluble [acyl-carrier protein] (MNXM740695)
Mass and charge balanced.
Compounds:
- an R-Hmp-MeVal-Phe-MePhe-Pro-alle-MeVal-Leu-MeVal-[acp] (MNXM148189; metacycM:CPD-17924), C74H117N11O19PS*2, charge -1, SMILES [*]N[C@@H](COP(=O)([O-])OCC(C)(C)[C@@H](O)C(=O)NCCC(=O)NCCSC(=O)[C@@H](N(C)C(=O)[C@H](CC(C)C)NC(=O)[C@H](C(C)C)N(C)C(=O)[C@@H](NC(=O)[C@@H]1CCCN1C(=O)[C@H](CC1=CC=CC=C1)N(C)C(=O)[C@H](CC1=CC=CC=C1)NC(=O)[C@H](C(C)C)N(C)C(=O)C(O)[C@@H](C)CC)[C@H](C)CC)C(C)(C)O)C([*])=O
- aureobasidin A (MNXM735984; metacycM:CPD-14755), C60H92N8O11, charge 0, SMILES CCC(C)[C@H]1OC(=O)[C@H](C(C)(C)O)N(C)C(=O)[C@H](CC(C)C)NC(=O)[C@H](C(C)C)N(C)C(=O)[C@H]([C@@H](C)CC)NC(=O)[C@@H]2CCCN2C(=O)[C@H](CC2=CC=CC=C2)N(C)C(=O)[C@H](CC2=CC=CC=C2)NC(=O)[C@H](C(C)C)N(C)C1=O
- a soluble [acyl-carrier protein] (MNXM740695; metacycM:ACP), C14H25N3O8PS*2, charge -1, SMILES [*]N[C@@H](COP(=O)([O-])OCC(C)(C)[C@@H](O)C(=O)NCCC(=O)NCCS)C([*])=O
EC numbers: 6.3.2

The same reaction in each source database:
- MetaCyc RXN-16646: an R-Hmp-MeVal-Phe-MePhe-Pro-alle-MeVal-Leu-MeVal-[acp] => aureobasidin A + a soluble [acyl-carrier protein]
